Chlorodiphenyl (54% Chlorine)
Mus musculus, Comparative Toxicogenomics Database, MeSH D020111

Chlorodiphenyl (54% Chlorine) results in decreased expression of mRNA:
- Aatf, Abcd3, Abce1, Abhd5, Ablim1, Acad9, Acadm, Acadsb, Acadvl, Ackr4, Acly, Acot10, Acox1, Acp1, Acsl1, Acsl5, Acta2, Actb, Actr2, Actr3, Adam10, Adam9, Adgre1, Adgre5, Adgrg2, Aebp2, Afg3l1, Afg3l2, Aga, Ahctf1, Akap10, Akap8, Akap8l, Akr1e1, Akr7a5, Aldh6a1, Aldoa, Anapc4, Ank, Ankhd1, Ankrd46, Ankrd49, Anp32b, Anxa1, Anxa3, Anxa4, Ap4b1, App, Appl2, Arf1, Arf4, Arfgap1, Arid4a, Arl1, Arl6ip1, Arpc1a, Arpc2, Arpc5, Arpp19, Arsa, Asah1, Asb1, Atf1, Atf4, Atg4a, Atp1b1, Atp1b3, Atp2a2, Atp2b1, Atp6v0d2, Atp6v1a, Atp6v1c1, Atp6v1d, Atp9b, B4galt4, Bbs2, Bbx, Bccip, Bclaf1, Blmh, Bmal1, Bmi1, Bnip3l, Brca2, Btf3l4, Btg3, Bud31, Brix1, Rpf1, Cab39, Cacybp, Calm2, Calu, Cap1, Capn2, Ca3, Casp8, Cast, Cat, Cav1, Cbx3, Ccar1, Ccdc127, Ccdc88b, Ccdc90b, Ccdc91, Ccni, Ccnl1, Ccnt2, Ccpg1, Ccr4, Cct5, Cct8, Cd164, Cd34, Cd36, Cd47, Cd9, Cdadc1, Cdc123, Cdc16, Cdc23, Cdc42, Cdc42bpa, Cdc5l, Cdca8, Cdh11, Cdk13, Cdk8, Cdkn2aip, Cds1, Cdv3, Cenph, Cep192, Cep85, Cerk, Cfap36, Cfdp1, Ckap5, Clca1, Clcn3, Clcn4, Clint1, Clk1, Clk4, Clock, Clpx, Cnbp, Cndp1, Cnih1 (PMID 23650126)
- Cnot2, Cntn3, Cobll1, Col4a5, Commd3, Copb2, Copg2, Cops2, Cops3, Cox15, Cp, Crebzf, Creld2, Crk, Csde1, Cse1l, Csnk1a1, Csnk1d, Csnk1g2, Csnk2a1, Cstf3, Ctbp2, Ctnnb1, Ctps2, Ctsa, Ctsl, Ctsz, Cul2, Cul3, Cwc27, Cxcl5, Cyb5r3, Dap, Dars1, Dbf4, Dcaf13, Dctn2, Ddx1, Ddx17, Ddx18, Ddx27, Ddx3x, Ddx46, Ddx5, Ddx6, Defb1, Degs1, Dennd5a, Dgka, Dhx15, Dhx40, Dhx57, Dld, Dlg1, Dlgap5, Dlst, Dnajb4, Dnajc10, Dnajc13, Dnajc7, Dnajc8, Dnm1l, Dock7, Dop1b, Dpp4, Dsp, Dst, Dstn, Dusp1, Dync1i2, Dynlt3, Ebag9, Ebna1bp2, Echdc1, Edem1, Eef1a1, Ehd4, Ehhadh, Eif1a, Eif2a, Eif2s3x, Eif3c, Eif3j2, Eif3a, Eif4a1, Eif4b, Eif5, Eif5b, Elavl1, Elovl6, Elp2, Emb, Emp1, Enpp4, Enpp5, Entpd4, Epb41, Epb41l2, Epb41l3, Epcam, Eprs1, Eps8, Erbin, Ero1a, Erp44, Etf1, Etfa, Etfdh, Etfrf1, Ewsr1, Exoc1, Exoc4, Exosc9, Fabp9, Fads1, Fasn, Fbxl5, Fbxo3, Fbxw11, Fem1c, Fermt2, Fktn, Flna, Fndc3b, Fos, Foxp1, Ftsj3, Fubp1, Fut8, Fxr1, G3bp1, G3bp2, Gaa, Galk2, Galnt1, Gapdh, Gapvd1, Gas1, Gas6, Gbe1, Gclc, Gdpd1, Ggta1, Ghitm, Gja1, Gkap1, Glg1, Glt8d1, Gmpr2, Gnai3 (PMID 23650126)
- Gnas, Gnb1, Gnl2, Gnl3, Gnptab, Golga5, Golm1, Golph3, Gpatch4, Gpd2, Grn, Gtf2e2, Gtf2h1, Gtpbp4, H19, H2-Q1, H3f3a, Hacd3, Hadhb, Hat1, Hbp1, Hbs1l, Hdac2, Hdlbp, Herpud2, Hexb, Higd1a, Hipk1, Hmgb3, Hmgcr, Hmgcs1, Hmgn2, Hnrnpa1, Hnrnpa2b1, Hnrnpab, Hnrnpd, Hnrnpdl, Hnrnpf, Hnrnph1, Hnrnph2, Hnrnpk, Hnrnpr, Hnrnpu, Hoxd4, Hpgd, Hprt1, Hsd17b12, Hsp90ab1, Hsp90b1, Hspa2, Hspa4, Hspa5, Hspa8, Hspa9, Hspd1, Hsph1, Htatsf1, Huwe1, Ide, Idh3a, Ifrd2, Igbp1, Igf1r, Ighg2b, Ighv1-20, Ighv1-56, Igkc, Ik, Ikzf5, Il13ra2, Immt, Impa1, Impact, Inhba, Insig1, Ints10, Ints4, Ints6, Ipo7, Iqcf3, Irgm1, Itfg1, Itgb1, Itgb5, Itsn1, Ivns1abp, Kank1, Kcmf1, Kdm4a, Kdsr, Khdrbs1, Kif2c, Kif3a, Klc1, Klf3, Klf6, Klf9, Klhl7, Klrb1a, Kpnb1, Kras, Krcc1, Krit1, Krr1, L2hgdh, Lactb2, Lamp1, Lamp2, Lap3, Laptm4a, Larp7, Lasp1, Cers2, Lcn10, Lcp1, Lgals8, Lima1, Lin7c, Lingo1, Lman1, Lpl, Lpp, Lrrc49, Lsm14a, Ltf, Luc7l, Lyar, Lypla1, Maco1, Mageh1, Man1a, Map2k1, Map4k3, Mapk9, Mapkap1, Mapre1, Mat2a, Matr3, Max, Mbd2, Mbnl1, Mbnl2, Me2, Med1, Med4, Metap2, Mettl9, Mfap1a, Mfge8, Mfn1 (PMID 23650126)
- Mfsd1, Mgst1, Mia2, Micu2, Mkrn1, Mob1a, Morf4l1, Mphosph10, Mphosph6, Mrfap1, Mrpl50, Mrps25, Msmo1, Mtbp, Mterf3, Mtfr1, Mtif2, Mtmr6, Mtpn, Mtrf1l, Mtss1, Muc15, Mybbp1a, Myh11, Myo1b, Naa50, Naca, Nae1, Nap1l1, Nars1, Nasp, Nbn, Nbr1, Ncaph, Ncbp2, Nck2, Nucleolin, Ncoa4, Ncor1, Ndc80, Nde1, Ndel1, Ndfip1, Ndufs1, Nedd1, Nedd4, Nek7, Nexn, Nfe2l1, Nfe2l2, Nfib, Nfyb, Ngly1, Ngrn, Nid1, Nipbl, Nktr, Nmt1, Nop58, Nol7, Nono, Nop56, Npc2, Npepps, Nphp1, Npm1, Nras, Nrbp2, Nsrp1, Nudt4, Nuf2, Nup153, Nup88, Nusap1, Nxf1, Ociad1, Odf2, Ogfrl1, Ogt, Or9s27, Osbpl2, Osbpl9, Osr1, Otud5, Oxct1, Oxr1, P4hb, Pabpc1, Pabpn1, Paf1, Pafah1b2, Paics, Paip2, Pak1ip1, Palmd, Pals2, Pan2, Papola, Papss1, Parva, Pawr, PB1, Pcca, Pcf11, Pcgf5, Pcyox1, Pdcd11, Pdcd4, Pdcl, Pdha1, Pdia3, Pdia4, Pdia6, Pdk1, Perp, Pfkp, Pgk1, Pgm3, Pgrmc1, Phax, Phb2, Phf10, Phf20l1, Phyh, Pias1, Pias2, Picalm, Piga, Pitrm1, Pja2, Pkib, Pla2g7, Plcl1, Plekha3, Plk2, Plk4, Plpbp, Plrg1, Pls3, Pnn, Pnpla8, Pnrc1, Pnrc2, Poglut2, Polk, Polr3e, Ppfia1, Ppfibp2, Pphln1, Ppic (PMID 23650126)
- Ppid, Ppil4, Ppm1b, Ppm1g, Ppp1ca, Ppp1r7, Ppp2ca, Ppp2r5a, Ppp3ca, Ppp3cb, Ppp4r2, Ppp4r3a, Ppp4r3b, Prkcb, Prkd3, Prkx, Prpf18, Prpf3, Prps2, Psap, Psma4, Psmd1, Psmd14, Psmd6, Psmd7, Pspc1, Ptcd3, Ptpn12, Ptpn22, Ptpra, Ptpru, Pts, Pura, Purb, Qdpr, Qrich1, Rab10, Rab12, Rab14, Rab18, Rab1a, Rab2a, Rab3gap1, Rab5a, Rab6a, Racgap1, Rad21, Rad23b, Rad50, Raly, Rap1a, Rap1b, Rars1, Rars2, Rasa2, Rbbp6, Rbbp7, Rbbp8, Rbbp9, Mak16, Rbm17, Rbm39, Rbms1, Rbmxl1, Rcc1, Rcn1, Rcn2, Rdh11, Rdx, Reep5, Relb, Rex2, Rexo4, Rfk, Rgn, Rheb, Rhot1, Rint1, Riok1, Riok2, Rlf, Rnf10, Rnf11, Rnf115, Rnf128, Rnf13, Rnf14, Rnf149, Rnf6, Rnmt, Ros1, Rpl23, Rpl4, Rpl5, Rps3a1, Rraga, Rrbp1, Rrm1, Rrs1, Rsf1, Rsl1d1, Rsph1, Rspo3, Rsu1, Rtn4, Rufy1, Ryk, Sar1a, Saraf, Sbds, Sbno1, Sc5d, Scd2, Scpep1, Scyl1, Sdad1, Sdc2, Sdha, Sec22b, Sec23a, Sec23ip, Sec24b, Sec61a1, Sec62, Sec63, Selenop, Sema5a, Senp6, Serinc1, Serinc3, Serpina1f, Serpinb6a, Sestd1, Set, Setd3, Sf3a3, Sfpq, Sgms1, Sh3bp5, Sh3glb1, Skap2, Slbp, Slc12a6, Slc17a5, Slc25a4, Slc25a46, Slc2a1, Slc30a4, Slc30a5, Slc31a1 (PMID 23650126)
- Slc31a2, Slc39a10, Slc39a6, Slc39a7, Slc3a2, Slf1, Slfn8, Slmap, Smad1, Smarca4, Smarcc1, Smarce1, Smc1a, Smc6, Smurf2, Snap23, Snapin, Snrpd3, Snw1, Snx2, Snx5, Snx6, Snx7, Spart, Spin1, Spink5, Spp1, Sptbn1, Sptlc2, Sqle, Srbd1, Srp54a, Srp72, Srrt, Srsf1, Srsf11, Srsf2, Srsf5, Srsf7, Ssr1, Ssr3, Stambpl1, Stat6, Stk39, Strap, Strbp, Strn3, Stt3a, Stt3b, Stx18, Stx7, Sugt1, Sumf1, Sumo2, Syap1, Syncrip, Sytl4, Tacc1, Tacc3, Tada2a, Tardbp, Tbc1d19, Tbc1d8, Tbce, Tbl1xr1, Tbp, Tcea3, Tcerg1, Tcf12, Tcf25, Tfap2b, Telo2, Terf2ip, Tes, Tfam, Tfdp1, Tfg, Tfrc, Tgds, Eri1, Thoc2, Tia1, Tial1, Tiprl, Tjp1, Tk1, Tkt, Tlk2, Tm9sf2, Tm9sf3, Tmc5, Tmed10, Tmed2, Tmem123, Tmem184c, Cdc50a, Tmem38b, Tmem59, Tmem64, Tmpo, Tmt1a2, Tmx1, Tnrc6a, Topbp1, Tpd52, Tpm1, Tpm3, Tpm4, Tpt1, Tra2a, Trak1, Tram1, Trappc10, Trappc6b, Trim33, Trim37, Trim44, Trip4, Trpm7, Trps1, Tsc22d1, Tspan3, Tspyl2, Ttc14, Ttc21b, Ttc3, Ttc33, Emc2, Ttc8, Tuba1b, Tubb4a, Tug1, Tvp23b, Twsg1, Txndc12, Txndc17, Txnl1, Uba1, Uba5, Ubap1, Ubb, Ube2c, Ube2e1, Ube2k, Ube2q2, Ubl3, Ubp1, Ubqln1, Ubr5, Ubxn4 (PMID 23650126)
- Ubxn2a, Uchl5, Ufd1, Ufm1, Ugt1a6a, Uimc1, Upf2, Uso1, Usp1, Usp14, Usp25, Usp33, Usp8, Uspl1, Utp11, Utp20, Utp3, Uvrag, Vapb, Vars2, Vdac2, Vim, Vmn1r30, Vps13b, Vps16, Vps26a, Vps4a, Vps4b, Vps53, Wbp4, Wdr26, Wdr75, Wls, Wsb1, Wtap, Xab2, Xdh, Xrcc5, Xrcc6, Xrn2, Ybx1, Yipf4, Yipf5, Ylpm1, Yme1l1, Ywhab, Ywhae, Ywhah, Ywhaq, Ywhaz, Zc3h11a, Zc3h13, Zc3h14, Zcchc9, Zdhhc20, Zfand5, Zfc3h1, Zfp110, Zfp148, Zfp185, Zfp207, Zfp277, Zfp560, Zfp639, Zfp640, Zfp706, Zfp764, Zfp97, Zmynd11, Zscan26 (PMID 23650126)
- Abca1, Abcg1, Acadl, Agtr1a, Apoa5, Bysl, Ccno, Cdca7l, Clmn, Cpt1a, Cyp2c38, Dapp1, Ece1, Ercc8, Etfbkmt, Exosc4, Fam187b, Fgf21, Glul, Gpr146, Hmgcs2, Hsd17b11, Hyal1, Mest, Mgme1, Mtap, Mycn, Mylip, Myo1e, Nt5c2, Nudt1, Orc2, Pbxip1, Plekhg6, Pole4, Ppp1r10, Rassf5, Rpl7l1, Scd1, Sigmar1, Slc16a2, Syne1, Tmem209, Tmem254, Tns1, Trex1, Wdr31, Wnt4, Znrd2 (PMID 25270620)
- Gli1, Gli2, Shh (PMID 30578594)
- Alpl, Bglap (PMID 25795401)
- Apex1, Ogg1 (PMID 25113976)

Chlorodiphenyl (54% Chlorine) results in increased expression of mRNA:
- Aars1, Acbd4, Acot8, Acy3, Aicda, Akr1c12, Akr1c13, Aldh1a7, Aldh3b2, Alkbh7, Anapc10, Anapc13, Anpep, Atp13a2, Atp4a, Atp5mc1, Atp5me, Atp5mf, Atp6v0b, Atp6v0e, Atp6v1g3, Azin2, B9d1, Bcl2a1c, Bet1l, Bola2, C1qtnf12, Ca13, Ca14, Ca3, Ccl21b, Ccl21d, Ccl5, Cd151, Cd164l2, Cd320, Cd52, Cdc25b, Cdc34, Cenpx, Chac1, Chchd1, Chchd2, Chrna2, Cklf, Clec11a, Clic3, Cnih4, Coa4, Cog8, Col17a1, Col6a2, Commd2, Commd5, Cox17, Cox4i1, Cox6c, Cox7a1, Cox7c, Crabp1, Crabp2, Cracr2b, Crisp2, Cyba, Dbndd2, Dcxr, Defb10, Dnajb8, Dnajb9, Dnase1l2, Dpt, Dusp28, Dut, Dynlt2a1, Ebpl, Egfl7, Eipr1, Entpd2, Epn1, Fahd2a, Fate1, Fbxl15, Fbxw9, Fcna, Fcsk, Fgf7, Fis1, Fxn, Fxyd1, Gadd45gip1, Galk1, Gas5, Gfer, Gfi1, Gfus, Glrx5, Glul, Gna13, Gng11, Gpx4, Grcc10, Gsta3, H2ac10, H2ac15, H2ac20, H2ac23, H2bc12, H2bc14, H2bc15, H2-T22, H4c16, H4c8, Hba-a1, Hint2, Hint3, Hpdl, Hsd17b10, Igkv12-98, Immp1l, Immp2l, Kat8, Klc3, Kptn, Lamtor5, Lime1, Lrg1, Lyrm4, Megf8, Metrn, Metrnl, Mia, Midn, Mmp7, Mospd3, Mpg, Mras, Mrpl53, Mrps16, Mrps21, Mrps24, Mrps28, Ms4a7, Mustn1, Mvk, Naprt, Nat8f1, Nbl1, Ncaph2, Ndrg4, Ndufa11 (PMID 23650126)
- Ndufa13, Ndufa6, Ndufa7, Ndufb11, Ndufb2, Ndufb4, Ndufc1, Ndufc2, Ndufs5, Nenf, Neurod2, Nip7, Nosip, Nr2f6, Nrtn, Nsmce1, Nt5c, Nubpl, Nudt14, Nudt16l1, Nudt8, Or4c105, Ott, Pemt, Pex11g, Pex19, Pf4, Pfdn4, Pepf, Pgpep1, Phpt1, Pih1d1, Plaat5, Plekhg5, Plvap, Pold4, Polr1c, Polr2h, Polr2i, Polr2k, Ppp1r11, Prm1, Prrg2, Prss8, Psmb10, Psmb3, Psmb9, Pycard, Rab28, Rarres2, Rassf7, Rbm26, Rdm1, Rem1, Rhcg, Rmcs2, Rnase9, Rnaseh2c, Rpl12, Rpl13a, Rpl18, Rpl22l1, Rpl27a, Rpl28, Rpl35a, Rpl37a, Rpl39, Rpl41, Rplp1, Rpp21, Rps14, Rps16, Rps2, Rps21, Rps27, Rps28, Rps3, Rpsa, S100a16, Saa1, Scpep1, Sdcbp2, Sec61g, Selenom, Siva1, Slamf9, Slc16a11, Slc25a29, Slc35b2, Slc38a6, Snhg8, Snrpd2, Sod1, Spa17, Spcs1, Sphk2, Spink10, Spint1, Spr, Ssna1, Sult1e1, Supt4a, Tbcc, Tcta, Tfap4, Tgfb1i1, Timm10b, Timm8b, Tln2, Tm4sf4, Tmem141, Tmem147, Tmem208, Tmem53, Tmem9, Tnp2, Tnrc6a, Tomm7, Tor2a, TPTE2, Trappc10, Trappc2l, Trpt1, Tsc22d4, Tspan11, Tspan15, Tspan4, Tspo, Ube2j2, Ubl4a, Ubl7, Ubxn6, Uqcr11, Urm1, Wfdc6b, Wnt11, Ypel3, Zfand2b, Zfp428, Zfp524, Zfp644, Zfp672, Znhit1, Znhit3 (PMID 23650126)
- Ankrd12, Apoe, Arl6ip5, Bcl2l11, Bhlhe40, Camk2n1, Ces2a, Cnot7, Cops8, Ctsa, Ctsl, Cyfip2, Cyp1a1, Cyp1a2, Cyp2c29, Cyp2c55, Dpp7, Exosc8, Fabp3, Fam107b, Gnai3, Grn, Gsr, Hbegf, Hexa, Itpr3, Lamp1, Maco1, Mfsd1, Mphosph6, Nfe2l2, Nqo1, Pla2g12a, Renbp, Serpinb6a, Slc25a46, Sntb2, Snx30, Tamalin, Tefm, Tfcp2l1, Tiparp, Tiprl, Tmem39a, Tpp1, Ttc39b, Uap1l1, Washc2, Wdr81, Wsb2 (PMID 25270620)
- Amigo1, Gfap, Gsta2, Prdx1 (PMID 34265337)
- Bax, Parp1, Trp53 (PMID 25113976)
- Ahrr (PMID 25795401)

Chlorodiphenyl (54% Chlorine) results in decreased expression of protein:
- Cdc42, Kras, Rhoa, Tjp1 (PMID 23650126)
- Bcl2, Ccnd1, Esr1 (PMID 24216299)
- Gli1, Gli2, Shh (PMID 30578594)
- Bdnf, Slc6a2 (PMID 24394491)
- Slc6a3, Th (PMID 22094459)
- Map2 (PMID 22013134)
- Trpv6 (PMID 22406624)

Chlorodiphenyl (54% Chlorine) results in increased expression of protein:
- Fth1, Hmox1, Sod1, Tfrc (PMID 22094459)
- Apaf1, Bax (PMID 22406624)
- Ptch1, Ptch2 (PMID 30578594)
- Esr2 (PMID 24216299)

Chlorodiphenyl (54% Chlorine) results in increased expression of:
- Esr1, Esr2 (PMID 21664404)

Chlorodiphenyl (54% Chlorine) results in increased activity of protein:
- Casp3 (PMID 24216299)

Chlorodiphenyl (54% Chlorine) affects the localization of protein:
- Kras (PMID 9525281)

Chlorodiphenyl (54% Chlorine) results in decreased expression of protein modified form:
- Ntrk2 (PMID 24394491)

Interactions in context:
- 2,3-bis(4-hydroxyphenyl)-propionitrile promotes the reaction [Chlorodiphenyl (54% Chlorine) results in decreased expression of BCL2 protein] (PMID 24216299)
- 4,4',4''-(4-propyl-((1)H)-pyrazole-1,3,5-triyl) tris-phenol inhibits the reaction [Chlorodiphenyl (54% Chlorine) results in decreased expression of BCL2 protein] (PMID 24216299)
- [Plant Extracts co-treated with Terpenes co-treated with ginsenoside Rg3] inhibits the reaction [Chlorodiphenyl (54% Chlorine) results in decreased expression of BDNF protein] (PMID 24394491)
- 2,3-bis(4-hydroxyphenyl)-propionitrile promotes the reaction [Chlorodiphenyl (54% Chlorine) results in increased activity of CASP3 protein] (PMID 24216299)
- 4,4',4''-(4-propyl-((1)H)-pyrazole-1,3,5-triyl) tris-phenol inhibits the reaction [Chlorodiphenyl (54% Chlorine) results in increased activity of CASP3 protein] (PMID 24216299)
- [Chlorodiphenyl (54% Chlorine) co-treated with Tetrachlorodibenzodioxin] results in increased expression of CCL2 (PMID 24582691)
- 2,3-bis(4-hydroxyphenyl)-propionitrile promotes the reaction [Chlorodiphenyl (54% Chlorine) results in decreased expression of CCND1 protein] (PMID 24216299)
- 4,4',4''-(4-propyl-((1)H)-pyrazole-1,3,5-triyl) tris-phenol inhibits the reaction [Chlorodiphenyl (54% Chlorine) results in decreased expression of CCND1 protein] (PMID 24216299)
- [Chlorodiphenyl (54% Chlorine) co-treated with 3,4,5,3',4'-pentachlorobiphenyl] results in increased expression of CYP1A1 mRNA (PMID 30991879)
- CYP1A2 affects the susceptibility to Chlorodiphenyl (54% Chlorine) (PMID 19772856)
- [Diethylhexyl Phthalate co-treated with Chlorodiphenyl (54% Chlorine)] results in decreased expression of ESR1 mRNA (PMID 23804495)
- [Plant Extracts co-treated with Terpenes co-treated with ginsenoside Rg3] inhibits the reaction [Chlorodiphenyl (54% Chlorine) results in decreased expression of NTRK2 protein modified form] (PMID 24394491)
- [staurosporine aglycone binds to and results in decreased activity of NTRK2 protein] inhibits the reaction [[Plant Extracts co-treated with Terpenes co-treated with ginsenoside Rg3] results in decreased susceptibility to Chlorodiphenyl (54% Chlorine)] (PMID 24394491)
- [Chlorodiphenyl (54% Chlorine) co-treated with Tetrachlorodibenzodioxin] results in increased expression of PF4 (PMID 24582691)
- [Diethylhexyl Phthalate co-treated with Chlorodiphenyl (54% Chlorine)] results in decreased expression of PLA1A mRNA (PMID 23804495)
- [Diethylhexyl Phthalate co-treated with Chlorodiphenyl (54% Chlorine)] results in increased expression of PPARG mRNA (PMID 23804495)
- [Chlorodiphenyl (54% Chlorine) co-treated with Tetrachlorodibenzodioxin] results in increased expression of RIGI (PMID 24582691)
- [Plant Extracts co-treated with Terpenes co-treated with ginsenoside Rg3] inhibits the reaction [Chlorodiphenyl (54% Chlorine) results in decreased expression of SLC6A2 protein] (PMID 24394491)
- [Chlorodiphenyl (54% Chlorine) co-treated with aroclor 1260] inhibits the reaction [SLC6A3 protein results in increased uptake of Dopamine] (PMID 16702228)
- [Chlorodiphenyl (54% Chlorine) co-treated with aroclor 1260] results in decreased expression of SLC6A3 protein (PMID 16702228)
- [Plant Extracts co-treated with Terpenes co-treated with ginsenoside Rg3] inhibits the reaction [Chlorodiphenyl (54% Chlorine) results in decreased expression of SLC6A3 protein] (PMID 24394491)

Effects on cell and tissue processes:
- Chlorodiphenyl (54% Chlorine) affects ATP metabolic process, in Cerebral Cortex, Astrocytes, Cells, Cultured (PMID 34265337)
- [Chlorodiphenyl (54% Chlorine) affects ATP metabolic process] which results in increased abundance of Adenosine Triphosphate, in Cerebral Cortex, Astrocytes, Cells, Cultured (PMID 34265337)
- [Plant Extracts co-treated with Terpenes co-treated with ginsenoside Rg3] inhibits the reaction [Chlorodiphenyl (54% Chlorine) affects brain-derived neurotrophic factor receptor signaling pathway], in Prefrontal Cortex (PMID 24394491)
- Chlorodiphenyl (54% Chlorine) results in decreased cell population proliferation, in Photoreceptor Cells, Vertebrate, Cell Line, Transformed (PMID 30578594)
- Chlorodiphenyl (54% Chlorine) affects glucose import, in Cerebral Cortex, Astrocytes, Cells, Cultured (PMID 34265337)
- [Chlorodiphenyl (54% Chlorine) affects glucose import] which results in increased uptake of Glucose, in Cerebral Cortex, Astrocytes, Cells, Cultured (PMID 34265337)
- Chlorodiphenyl (54% Chlorine) affects glutathione metabolic process, in Cerebral Cortex, Astrocytes, Cells, Cultured (PMID 34265337)
- [Chlorodiphenyl (54% Chlorine) affects glutathione metabolic process] which results in increased abundance of Glutathione Disulfide, in Cerebral Cortex, Astrocytes, Cells, Cultured (PMID 34265337)
- Chlorodiphenyl (54% Chlorine) affects negative regulation of cell population proliferation, in Spermatocytes, Cell Line (PMID 24216299)
- [Plant Extracts co-treated with Terpenes co-treated with ginsenoside Rg3] inhibits the reaction [Chlorodiphenyl (54% Chlorine) affects neurotrophin TRK receptor signaling pathway], in Prefrontal Cortex (PMID 24394491)
- Chlorodiphenyl (54% Chlorine) affects positive regulation of apoptotic process, in Spermatocytes, Cell Line (PMID 24216299)
- Chlorodiphenyl (54% Chlorine) results in decreased positive regulation of osteoblast differentiation, in Osteoblasts, Cell Line (PMID 25795401)
- Chlorodiphenyl (54% Chlorine) affects reactive oxygen species metabolic process, in Cerebral Cortex, Astrocytes, Cells, Cultured (PMID 34265337)
- [Chlorodiphenyl (54% Chlorine) affects reactive oxygen species metabolic process] which results in increased abundance of Reactive Oxygen Species, in Cerebral Cortex, Astrocytes, Cells, Cultured (PMID 34265337)
- [Chlorodiphenyl (54% Chlorine) affects the activity of [ESR1 protein co-treated with ESR2 protein]] which affects regulation of apoptotic process, in Spermatocytes, Cell Line (PMID 24216299)
- Chlorodiphenyl (54% Chlorine) affects regulation of cell cycle, in Spermatocytes, Cell Line (PMID 24216299)
- [Chlorodiphenyl (54% Chlorine) affects the activity of [ESR1 protein co-treated with ESR2 protein]] which affects regulation of cell population proliferation, in Spermatocytes, Cell Line (PMID 24216299)
- Chlorodiphenyl (54% Chlorine) affects response to oxidative stress, in Prefrontal Cortex (PMID 24394491)
- Methylphenidate inhibits the reaction [Chlorodiphenyl (54% Chlorine) affects response to oxidative stress], in Prefrontal Cortex (PMID 24394491)
- [Plant Extracts co-treated with Terpenes co-treated with ginsenoside Rg3] inhibits the reaction [Chlorodiphenyl (54% Chlorine) affects response to oxidative stress], in Prefrontal Cortex (PMID 24394491)
- [staurosporine aglycone binds to and results in decreased activity of NTRK2 protein] inhibits the reaction [Methylphenidate inhibits the reaction [Chlorodiphenyl (54% Chlorine) affects response to oxidative stress]], in Prefrontal Cortex (PMID 24394491)
- [staurosporine aglycone binds to and results in decreased activity of NTRK2 protein] inhibits the reaction [[Plant Extracts co-treated with Terpenes co-treated with ginsenoside Rg3] inhibits the reaction [Chlorodiphenyl (54% Chlorine) affects response to oxidative stress]], in Prefrontal Cortex (PMID 24394491)
- Chlorodiphenyl (54% Chlorine) results in decreased sperm motility, in Spermatozoa (PMID 35872225)
